EC 2.3.1.29, glycine C-acetyltransferase (SABIO-RK enzyme)
Other names: acetyl-CoA:glycine C-acetyltransferase; 2-amino-3-ketobutyrate CoA ligase; 2-amino-3-ketobutyrate coenzyme A ligase; 2-amino-3-ketobutyrate-CoA ligase; glycine acetyltransferase; aminoacetone synthase; aminoacetone synthetase; KBL; AKB ligase
Class: Transferases > Acyltransferases > Acyltransferases

Reactions measured:
- Glycine + Acetyl-CoA <-> Coenzyme A + 2-Amino-acetoacetate
- Glycine + Acetyl-CoA <-> Coenzyme A + L-2-Amino-3-oxobutanoate
- Glycine + Propanoyl-CoA <-> Coenzyme A + 2-Amino-4-oxopentanoate